Alvimopan Action Pathway
Source: PathBank, through Pathway Commons. Organism: Homo sapiens.
The pairs below are inferred automatically from reactions and complexes. Any citations are for those, not for the pair itself.

Network:
- Each of ABCC8, KCND2, KCNE2, KCNH2, KCNIP2 catalyses a step that precedes the step catalysed by ATP1A1, ATP1A2, ATP1A3, ATP1A4, ATP1B1, ATP1B2, ATP1B3, FXYD2 [PMID 2430951, 2477373, 2559024, 2838329, 8798450, 8918259 and 64 more].
- ALG10B catalyses a step that precedes the step catalysed by ATP1A1, ATP1A2, ATP1A3, ATP1A4, ATP1B1, ATP1B2, ATP1B3, FXYD2.
- Each of ATP1A1, ATP1A2, ATP1A3, ATP1A4, ATP1B1, ATP1B2, ATP1B3, FXYD2 catalyses a step that precedes the step catalysed by CHRNA4, CHRNB2, SCN10A, SCN1B, SCN5A [PMID 1309946, 1325650, 2430951, 2477373, 2559024, 2838329 and 51 more]; SNTA1, SNTB1, SNTB2.
- Each of CHRNA4, CHRNB2 catalyses a step that precedes the step catalysed by ATP1A1, ATP1A2, ATP1A3, ATP1A4, ATP1B1, ATP1B2, ATP1B3, FXYD2 [PMID 1309946, 1325650, 2430951, 2477373, 2559024, 2838329 and 51 more].
- Each of ABCC8, KCND2, KCNE2, KCNH2, KCNIP2 controls transport of the chemical potassium(1+) [PMID 9023774, 9230439, 9452476, 9831708, 10025409, 10219239 and 51 more].
- ALG10B controls transport of the chemical potassium(1+).
- Each of CACNA1A, CACNB1, GRIN1, GRIN2A, ORAI1 controls transport of the chemical calcium(2+) [PMID 1309948, 2457808, 2844759, 5961668, 6218823, 8107964 and 49 more].
- Each of CACNA1C, CACNA2D2 controls transport of the chemical calcium(2+) [PMID 1309948, 2457808, 2844759, 5961668, 6218823, 7641683 and 63 more].
- Each of CACNA1G, CACNA1H, GRIN3A, KCNQ2, KCNQ3, KCNQ4, KCNQ5 controls transport of the chemical calcium(2+).
- Each of CHRNA4, CHRNB2 controls transport of the chemical sodium(1+) [PMID 1309946, 1325650, 7720699, 8626462, 8987816, 9037075 and 38 more]; potassium(1+); calcium(2+) [PMID 1309948, 2457808, 2844759, 5961668, 6218823, 8107964 and 49 more].
- Each of SCN10A, SCN1B, SCN5A controls transport of the chemical sodium(1+) [PMID 1309946, 1325650, 7720699, 8626462, 8987816, 9037075 and 38 more].
- Each of SNTA1, SNTB1, SNTB2 controls transport of the chemical sodium(1+).
- Found in complexes with one another: ATP1A1, ATP1A2, ATP1A3, ATP1A4, ATP1B1, ATP1B2, ATP1B3, FXYD2 [PMID 14681455, 18075585, 19542013, 21228272, 25772291, 35803952 and 1 more].
- Found in complexes with one another: CACNA1A, CACNA2D2, CACNB1.
- Found in complexes with one another: GRIN1, GRIN2A, GRIN3A [PMID 14681455, 18184566, 19793963, 22246434, 24386575, 25556790 and 1 more].
- Found in complexes with one another: CHRNA4, CHRNB2 [PMID 12202488].
- Found in complexes with one another: KCND2, KCNIP2 [PMID 11747815, 14681455].
- Found in complexes with one another: SCN10A, SCN1B.

Genes (36): ABCC8, ALG10B, ATP1A1, ATP1A2, ATP1A3, ATP1A4, ATP1B1, ATP1B2, ATP1B3, CACNA1A, CACNA1C, CACNA1G, CACNA1H, CACNA2D2, CACNB1, CHRNA4, CHRNB2, FXYD2, GRIN1, GRIN2A, GRIN3A, KCND2, KCNE2, KCNH2, KCNIP2, KCNQ2, KCNQ3, KCNQ4, KCNQ5, ORAI1, SCN10A, SCN1B, SCN5A, SNTA1, SNTB1, SNTB2
Small molecules (3): calcium(2+); potassium(1+); sodium(1+)